# Impromidine hydrochloride (USAN)
KEGG drug D04517

Properties:
- Formula: C14H23N7S. 3HCl
- Exact mass: 429.1036
- Mol weight: 430.83

Efficacy:
- Diagnostic aid (gastric secretion indicator), H2 receptor agonist

Targets:
- HRH2

Pathways of the targets:
- Neuroactive ligand-receptor interaction (hsa04080)
- Gastric acid secretion (hsa04971)

Classification:
- Target-based classification of drugs > G Protein-coupled receptors > Rhodopsin family > Histamine > HRH2

Cross-references:
- CAS: 65573-02-6
- PubChem: 47206364
- LigandBox: D04517
- J-GLOBAL: J523.398D
